Reaction: reduced [NADPH--hemoprotein reductase] (MNXM1090405) + dihydrosanguinarine (MNXM1821) + O2 (MNXM735438) = oxidized [NADPH--hemoprotein reductase] (MNXM1090406) + 10-hydroxydihydrosanguinarine (MNXM2311) + H2O (WATER)
Not balanced or not checked.

The same reaction in each source database:
- Rhea: dihydrosanguinarine + reduced [NADPH--hemoprotein reductase] + O2 = 10-hydroxydihydrosanguinarine + oxidized [NADPH--hemoprotein reductase] + H2O + H(+)

Names: dihydrosanguinarine 10-monooxygenase
EC numbers: 1.14.14.100 (dihydrosanguinarine 10-monooxygenase)
Source identifiers: Rhea 10528
MetaNetX MNXR165408
